SNR37 (SGD:S000006501)
Organism: Saccharomyces cerevisiae S288C
Type: Gene Ontology causal activity model

Annotated activities:
- SNR37 acts in rRNA pseudouridine synthesis [mutant phenotype: PMID 9160748]
- SNR37 has rRNA pseudouridylation guide activity [mutant phenotype: PMID 9160748]
Other statements:
- SNR37 (located in nucleolus) [curator inference: PMID 9160748]
- SNR37 (part of box H/ACA snoRNP complex) [physical interaction: PMID 15923376]